Th17 Cells in Periodontitis and Its Regulation by A20
Th17 Cells in Periodontitis and Its Regulation by A20. Ning Huang, et al. Front Immunol. 2021;12:742925. PMC8453085, F5

A20 inhibits IL-1β production and downstream periodontal inflammation. (A) On microbial activation, PRRs containing CARD induces pro-IL-1β and pro-IL-18 production through NF-κB pathway. (B) NLRP 3 inflammasome is assembled by NLRP3, pro-Caspase-1 and ASC. (C) NLRP3 inflammasome is primed by microbial signals and activated by ROS, hypoxia and K+ efflux. (D) Mature NLRP3 inflammasome confers Caspase-1 with bioactivity. (E) Caspase-1 cleaves and activates pro-IL-1β and pro-IL-18 that induces inflammation. (F) Caspase-1 also cleaves GSDMD whose active N-terminus forms a pore on the cellular surface and causes pyroptosis. (G) A20 inhibits NF-κB signaling through IκBα. (H) A20 degrades RIPK1, impedes pro-Caspase-8 production and thus inhibits IL-1β production. (I) A20 restricts NLRP3 function through caspase1-caspase8- RIPK1-RIPK3 complex. (J) A20 inhibits caspase-1 dependent pyroptosis. PRRs, pattern recognition receptors; CARD, caspase activation and recruitment domain; NLRP3, NOD (nucleotide oligomerization domain)-, LRR (leucine-rich repeat)-, and PYD (pyrin domain)-containing protein 3; ASC, apoptosis-associated speck protein containing a CARD; ROS, reactive oxygen species; GSDMD, gasdermin D; IκBα, inhibitor of NF-κB alpha; RIPK, receptor-interacting protein kinase.

Possible Homo sapiens genes, matched automatically to the figure's text: NLRP3, CASP1, RIPK1, GSDMD
Possible Mus musculus genes, matched automatically to the figure's text: Nlrp3, Casp1, Ripk1, jt, Gsdmd
